Pathway figure: Apoptosis pathways (hsa04210) and targets of cordycepin
Paper: The Inhibitory Effect of Cordycepin on the Proliferation of MCF-7 Breast Cancer Cells, and Its Mechanism: An Investigation Using Network Pharmacology-Based Analysis. Dahae Lee, et al. Biomolecules. 2019 Sep;9(9):414. PMC6770402, Figure 5
Candidate Homo sapiens genes, from OCR of the figure and alias matching: DAXX, DOP1A, BTD, TH

Caption: Apoptosis pathways (hsa04210) and targets of cordycepin. The pathway maps were constructed using KEGG mapper. The orange colored box represents a predicted target to interact cordycepin, the uncolored box represents a target that is expected to not interact, the gray colored box represents a target which is outside the predictable target list in TCM-mesh, and the purple-bordered box represents a validated target by western blot.
